# GDF3
Organism: Homo sapiens
Protein name: Growth/differentiation factor 3

Receptors in cell-cell communication lists:
- ACVR1B+ACVR2B: listed by CellPhoneDB (via LIANA), CellPhoneDB v5, Cellinker (via LIANA), ICELLNET (via LIANA), ICELLNET v2, LIANA consensus, OmniPath ligrecextra; Signaling by Growth differentiation factor; ligand-receptor; Cytokine: TGF; PMID 22710174, 27481709, 17287255
- ACVR1B (Activin receptor type-1B): listed by ConnectomeDB2025, Guide to Pharmacology (via LIANA), NicheNet v2, OmniPath ligrecextra; inferred from the human pair; stimulation; PMID 17936261
- ACVR1C (Activin receptor type-1C): listed by ConnectomeDB2025, Guide to Pharmacology (via LIANA), NicheNet v2, OmniPath ligrecextra; stimulation; PMID 18480259
- ACVR1C+ACVR2A: listed by Cellinker (via LIANA), ICELLNET (via LIANA), ICELLNET v2, LIANA consensus; Cytokine: TGF; PMID 22710174, 27481709
- ACVR1C+ACVR2B: listed by Cellinker (via LIANA), ICELLNET (via LIANA), ICELLNET v2, LIANA consensus; Cytokine: TGF; PMID 22710174, 27481709
- ACVR2A (Activin receptor type-2A): listed by ConnectomeDB2025, Guide to Pharmacology (via LIANA), NicheNet v2, OmniPath ligrecextra; inferred from the human pair; stimulation; PMID 17936261
- ACVR2B (Activin receptor type-2B): listed by ConnectomeDB2025, Guide to Pharmacology (via LIANA), NicheNet v2, OmniPath ligrecextra; inferred from the human pair; stimulation; PMID 17936261
- ACVR1B+ACVR2A: listed by ICELLNET (via LIANA), ICELLNET v2, LIANA consensus; Cytokine: TGF; PMID 22710174, 27481709
- ACVR1B+ACVR2A+CFC1: listed by CellChatDB (via LIANA), CellChatDB v2, LIANA consensus; NODAL signalling; secreted signaling; KEGG: hsa04350; PMID 17287255
- ACVR1B+ACVR2B+CFC1: listed by CellChatDB (via LIANA), CellChatDB v2, LIANA consensus; NODAL signalling; secreted signaling; KEGG: hsa04350; PMID 17287255
- ACVR1C+ACVR2A+CFC1: listed by CellChatDB (via LIANA), CellChatDB v2, LIANA consensus; NODAL signalling; secreted signaling; KEGG: hsa04350; PMID 17287255
- ACVR1C+ACVR2B+CFC1: listed by CellChatDB (via LIANA), CellChatDB v2; NODAL signalling; secreted signaling; KEGG: hsa04350; PMID 17287255
- BMPR1A (Bone morphogenetic protein receptor type-1A): listed by Guide to Pharmacology (via LIANA), OmniPath ligrecextra; stimulation
- BMPR1B (Bone morphogenetic protein receptor type-1B): listed by Guide to Pharmacology (via LIANA), OmniPath ligrecextra; stimulation
- BMPR2 (Bone morphogenetic protein receptor type-2): listed by Guide to Pharmacology (via LIANA), OmniPath ligrecextra; stimulation
- TDGF1: listed by NicheNet v2, connectomeDB2020; secreted ligand; PMID 28126904
- TGFBR1 (TGF-beta receptor type-1): listed by Guide to Pharmacology (via LIANA), OmniPath ligrecextra; stimulation
- CFC1 (Cryptic protein): listed by NicheNet v2
- TSKU (Tsukushi): listed by NicheNet v1; predicted